MNXR144303: prostaglandin-F synthase

Reaction: ubiquinol-2 (MNXM13204) + NADP(+) (MNXM5) = ubiquinone-10 (MNXM1364539) + NADPH (MNXM738702)
Not balanced or not checked.
EC numbers: 1.1.1.188 (prostaglandin-F synthase); 1.6.5

The same reaction in each source database:
- SABIO-RK 10123: H+ + NADPH + Ubiquinone-10 = NADP+ + Ubiquinol
